A KEGG ortholog group

Functional classification
KEGG Orthology (KO) > Brite Hierarchies > Protein families: signaling and cellular processes > G protein-coupled receptors
G protein-coupled receptors > Rhodopsin family > Chemokine > Chemokine like

The ortholog described above: G protein-coupled receptor 1
KEGG ortholog K04310
Symbol: GPR1

Genes in model organisms
Homo sapiens (human): CMKLR2
Mus musculus (house mouse): Cmklr2
Rattus norvegicus (rat): Cmklr2
Danio rerio (zebrafish): cmklr2

References
Marchese A et al. Cloning of human genes encoding novel G protein-coupled receptors. Genomics 23:609-18 (1994) PMID:7851889
